Reaction: cis-19-cis-41-C56oyl-ACP (MNXM10977) + S-adenosyl-L-methionine (MNXM1363767) + H2O (WATER) = S-adenosyl-L-homocysteine (MNXM1102167) + cis-41-C57oyl-ACP (MNXM8430)
Not balanced or not checked.
Compounds:
- cis-19-cis-41-C56oyl-ACP (MNXM10977; seedM:cpd16921)
- S-adenosyl-L-methionine (MNXM1363767; chebi:59789), C15H23N6O5S, charge 1, SMILES C[S+](CC[C@H]([NH3+])C(=O)[O-])C[C@H]1O[C@@H](N2C=NC3=C2N=CN=C3N)[C@H](O)[C@@H]1O
- H2O (WATER; mnx:WATER), H2O, charge 0, SMILES [H]O[H]
- S-adenosyl-L-homocysteine (MNXM1102167; chebi:57856), C14H20N6O5S, charge 0, SMILES NC1=NC=NC2=C1N=CN2[C@@H]1O[C@H](CSCC[C@H]([NH3+])C(=O)[O-])[C@@H](O)[C@H]1O
- cis-41-C57oyl-ACP (MNXM8430; seedM:cpd16933)

The same reaction in each source database:
- ModelSEED: H2O + S-Adenosyl-L-methionine + cis-19-cis-41-C56oyl-ACP = S-Adenosyl-homocysteine + H+ + cis-41-C57oyl-ACP

Names: keto-ylation-1-for-keto-meroacid-2; KET1KMER2

Source identifiers: ModelSEED rxn13482
MetaNetX MNXR137524
